Ortholog: HTH-type transcriptional regulator, cytolysin regulator
KEGG ortholog K20388
Symbol: cylR2

Pathways
Quorum sensing (map02024)

Functional classification
KEGG Orthology (KO) > Brite Hierarchies > Protein families: genetic information processing > Transcription factors
Transcription factors > Prokaryotic type > Helix-turn-helix > Other families

Cross-references
COG: COG1476

References
Haas W et al. Two-component regulator of Enterococcus faecalis cytolysin responds to quorum-sensing autoinduction. Nature 415:84-7 (2002) doi:10.1038/415084a
